Type: chemical
Organism: Homo sapiens

Targets:
- [this chemical] down-regulates RPS6KA3 by chemical inhibition. Other

Regulator: SL0101
Identifier: CID:10459196